CTP biosynthesis via de novo pathway in Campylobacter jejuni subsp. jejuni serotype O:23/36 (strain 81-176)

Class: Pyrimidine metabolism

Sub-pathway: UDP from UMP (UMPK route)
Step 1 of 1: Uridylate kinase, gene pyrH (CJJ81176_1290), UniProt A1W0Q9, EC 2.7.4.22
  UMP + ATP = UDP + ADP [RHEA:24400]
  Regulation: Allosterically activated by GTP. Inhibited by UTP.
  Location: Cytoplasm
  Function: Catalyzes the reversible phosphorylation of UMP to UDP.
  Evidence for the pathway: by sequence model

Sub-pathway: CTP from UDP
Step 2 of 2: CTP synthase, gene pyrG (CJJ81176_0054), UniProt A1VXA6, EC 6.3.4.2
  UTP + L-glutamine + ATP + H2O = CTP + L-glutamate + ADP + phosphate + 2 H(+) [RHEA:26426]
  L-glutamine + H2O = L-glutamate + NH4(+) [RHEA:15889]
  UTP + NH4(+) + ATP = CTP + ADP + phosphate + 2 H(+) [RHEA:16597]
  Regulation: Allosterically activated by GTP, when glutamine is the substrate; GTP has no effect on the reaction when ammonia is the substrate. The allosteric effector GTP functions by stabilizing the protein conformation that binds the tetrahedral intermediate(s) formed during glutamine hydrolysis. Inhibited by the product CTP, via allosteric rather than competitive inhibition.
  Function: Catalyzes the ATP-dependent amination of UTP to CTP with either L-glutamine or ammonia as the source of nitrogen. Regulates intracellular CTP levels through interactions with the four ribonucleotide triphosphates.
  Evidence for the pathway: by sequence model
